21 reactions in ModelSEED biochemistry, ordered through shared intermediates.

1. 2 NADPH + 2 O2 + 2 H+ + Dihomomethionine => 3 H2O + 2 NADP + CO2 + 5-Methylthiopentanaldoxime
  dihomomethionine,NADPH:oxygen oxidoreductase (N-hydroxylating, decarboxylating), rxn13986; EC 1.14.13.-
2. O2 + 5-Methylthiopentanaldoxime + Reduced flavin <=> H2O + H+ + Flavin + 5-methylthiopentanonitrile oxide
  unnamed reaction, rxn48134
3. NADPH + H+ + 5-methylthiopentanonitrile oxide => H2O + NADP + 5-Methylthiopentanaldoxime
  RXN-11415.c, rxn21798
4. 2 O2 + Dihomomethionine + 2 Reduced flavin <=> 3 H2O + CO2 + 2 H+ + 2 Flavin + 5-Methylthiopentanaldoxime
  unnamed reaction, rxn41501; EC 1.14.14.42
5. 3-phosphoadenylylsulfate + 4-Methylthiobutyl-desulfoglucosinolate <=> Adenosine 3-5-bisphosphate + H+ + Glucoerucin
  3'-phosphoadenylyl-sulfate:4-methylthiobutyl-desulfoglucosinolate sulfotransferase, rxn14362; EC 2.8.2.-
6. O2 + 2 H+ + Glucoerucin => H2O + Glucoraphanin
  RXNQT-4334.c, rxn27060
7. Glucoraphanin <=> 4-hydroxybutylglucosinolate
  RXNQT-4340.c, rxn27065
8. Benzoyl-CoA + 4-hydroxybutylglucosinolate <=> CoA + 4-benzoyloxybutylglucosinolate
  RXN-11447.c, rxn21837; dG'0 -1.3 +/- 0.6 kcal/mol (eQuilibrator)
9. GSH + 5-methylthiopentanonitrile oxide => H2O + 5-methylthiopentylhydroximoyl-glutathione
  RXN-11423.c, rxn21812
10. H2O + 5-methylthiopentylhydroximoyl-glutathione <=> L-Glutamate + 5-methylthiopentylhydroximoyl-cysteinylglycine
  RXN-11431.c, rxn21820; dG'0 -3.6 +/- 0.7 kcal/mol (eQuilibrator)
11. H2O + 5-methylthiopentylhydroximoyl-cysteinylglycine <=> H+ + L-Serylglycine + 5-methylthiopentylhydroximate
  RXN-11439.c, rxn21828; EC 4.4.1.M2
12. 5-methylthiopentylhydroximate + UDP-GLUCOSE => UDP + 4-Methylthiobutyl-desulfoglucosinolate
  RXNQT-4324.c, rxn27046; EC 2.4.1.195
13. Benzoyl-CoA + 2-hydroxy-3-butenylglucosinolate <=> CoA + 2-benzoyloxy-3-butenylglucosinolate
  RXN-11448.c, rxn21838; dG'0 -0.3 +/- 0.6 kcal/mol (eQuilibrator)
14. Sinapoyl-CoA + 4-hydroxybutylglucosinolate <=> CoA + 4-sinapoyloxybutylglucosinolate
  RXN-11449.c, rxn21839; dG'0 -1.3 +/- 0.6 kcal/mol (eQuilibrator)
15. Sinapoyl-CoA + 2-hydroxy-3-butenylglucosinolate <=> CoA + 2-sinapoyloxy-3-butenylglucosinolate
  RXN-11450.c, rxn21840; dG'0 -0.3 +/- 0.6 kcal/mol (eQuilibrator)
16. H2O + S-5-methylthiopentylhydroximoyl-L-cysteine => NH3 + Pyruvate + H+ + 5-methylthiopentylhydroximate
  RXNQT-4319.c, rxn27041; EC 4.4.1.-
17. UDP-glucose + 5-methylthiopentylhydroximate => UDP + 4-Methylthiobutyl-desulfoglucosinolate
  RXNQT-4324.c.metaexp.CPD-12575, rxn37539; EC 2.4.1.195
18. O2 + Glucoraphanin => H+ + Gluconapin + methanesulfonate
  RXNQT-4341.c, rxn27066; EC 1.14.11.M8
19. O2 + Gluconapin + Donor-H2 <=> H2O + Acceptor + 2-hydroxy-3-butenylglucosinolate
  RXNQT-4343.c, rxn27067
20. H2O + 5-methylthiopentylhydroximoyl-cysteinylglycine <=> Glycine + S-5-methylthiopentylhydroximoyl-L-cysteine
  unnamed reaction, rxn41037; EC 3.4.13.a; dG'0 -2.4 +/- 0.6 kcal/mol (eQuilibrator)
21. NADPH + O2 + H+ + Glucoerucin => H2O + NADP + Glucoraphanin
  unnamed reaction, rxn45613

These steps belong to the MetaCyc pathway glucosinolate biosynthesis from dihomomethionine.
Classes: Glucosinolate Biosynthesis; Nitrogen-Containing Glucoside Biosynthesis; Nitrogen-Containing Secondary Compound Biosynthesis; Secondary Metabolite Biosynthesis